2-hydroxynaringenin (cpd35347) in ModelSEED biochemistry

formula C15H12O6, charge 0, mass 287.248; SMILES O=C1CC(O)(c2ccc(O)cc2)Oc2cc(O)cc(O)c21; InChIKey NFENYLPEYDNIMO-UHFFFAOYSA-N

MetaCyc CPD-15074

Formed in:
- O2 + Naringenin + Reduced flavin <=> H2O + H+ + Flavin + 2-hydroxynaringenin (rxn45934, EC 1.14.14.cn)
Consumed in:
- UDP-glucose + 2-hydroxynaringenin => UDP + H+ + C-glucosyl-2-hydroxyflavanone (rxn45701)
- 2-hydroxynaringenin <=> dibenzoylmethane (rxn45803)